# flavonol-3-O-glucoside glucosyltransferase
EC 2.4.1.239
Class: Transferases > Glycosyltransferases > Hexosyltransferases
Systematic name: UDP-glucose:flavonol-3-O-beta-D-glucoside 2''-O-beta-D-glucosyltransferase
Also called: UDP-glucose:flavonol-3-O-glucoside 2''-O-beta-D-glucosyltransferase

## Reaction
* UDP-glucose + a flavonol 3-O-beta-D-glucoside = UDP + a flavonol 3-O-beta-D-glucosyl-(1->2)-beta-D-glucoside

## Reactions in KEGG
* Kaempferol 3-O-glucoside + UDP-glucose <=> Kaempferol 3-O-beta-D-glucosyl-(1->2)-beta-D-glucoside + UDP (R06804)
* Isoquercitrin + UDP-glucose <=> Quercetin 3-O-beta-D-glucosyl-(1->2)-beta-D-glucoside + UDP (R06812)
* UDP-glucose + Flavonol 3-O-beta-D-glucoside <=> UDP + Flavonol 3-O-beta-D-glucosyl-(1->2)-beta-D-glucoside (R07339)

## Substrates
* UDP-glucose; flavonol 3-O-beta-D-glucoside

## Products
* UDP; flavonol 3-O-beta-D-glucosyl-(1->2)-beta-D-glucoside

## Pathways
* Flavone and flavonol biosynthesis (map00944)
* Biosynthesis of secondary metabolites (map01110)

## Comment
* One of three specific glucosyltransferases in pea (Pisum sativum) that successively add a beta-D-glucosyl group first to O-3 of kaempferol, and then to O-2 of the previously added glucosyl group giving the 3-O-sophoroside and then the 3-O-sophorotrioside (see also EC 2.4.1.91, flavonol 3-O-glucosyltransferase and EC 2.4.1.240, flavonol-3-O-glycoside glucosyltransferase). TDP-glucose can replace UDP-glucose as the glucose donor but the reaction proceeds more slowly.

## Orthologs
* flavonol-3-O-glucoside/galactoside glucosyltransferase (FG3, K22794)

## History
* EC 2.4.1.239 created 2004

## References
* Jourdan PS and Mansell RL. Isolation and partial characterization of three glucosyl transferases involved in the biosynthesis of flavonol triglucosides in Pisum sativum L. Arch Biochem Biophys 213:434-43 (1982) PMID:6462109
